Caption: Cisplatin treatment in breast cancer cells activates the ERK/MAPK pathway and cisplatin-activated ERK activates the related transcription factors, which bind to the FEN1 promoter. This eventually enhances FEN1 protein production, and FEN1 overexpression promotes cisplatin therapy resistance via increasing DNA repair ability. Curcumin treatment induces a decrease of ERK phosphorylation and inactivation of the given transcription factors, which cannot bind to the FEN1 promoter, and results in FEN1 down-regulation. Finally, curcumin enhances breast cancer cell sensitivity to cisplatin via attenuating DNA repair ability.
Paper: Curcumin increases breast cancer cell sensitivity to cisplatin by decreasing FEN1 expression. Jiao Zou, et al. Oncotarget. 2018 Feb 16;9(13):11268-11278. PMC5834274, F9
Pathway figure: Curcumin increases breast cancer cell sensitivity to cisplatin by decreasing FEN1 expression
